Text mining of the figure suggests these Homo sapiens genes: WDTC1

Caption: Glucose metabolic pathways under euglycemic and hyperglycemic conditions. A, Under normal physiological conditions, glucose is used for energy (ATP) production via glycolysis and the Krebs cycle pathways. Glucose can also be fluxed to the pentose phosphate pathway that makes NADPH and ribose. Excess glucose can be stored as glycogen or fatty acids. B, Under diabetic conditions, approximately 30% of glucose can be fluxed to the polyol pathway, whereby glucose is converted to fructose via 2 consecutive reactions that also transform NADPH to NADH
Paper: Redox imbalance stress in diabetes mellitus: Role of the polyol pathway. Liang‐jun Yan. Animal Model Exp Med. 2018 Mar;1(1):7-13. PMC5975374, F1
Pathway figure: Glucose metabolic pathways under euglycemic and hyperglycemic conditions
